Organism: Homo sapiens

Regulation collected from pathway and interaction resources:
- AR (Androgen receptor) regulates transcription of [this gene product] [HTRIdb; PMID 20610535]

Intercellular roles and location: cell surface, intracellular, plasma membrane, receptor, transmembrane

Target: FLVCR2
Identifier: Q9UPI3
Protein name: Choline/ethanolamine transporter FLVCR2